Organism: Methanococcus vannielii (strain ATCC 35089 / DSM 1224 / JCM 13029 / OCM 148 / SB)

Sub-pathway: L-threonine from L-aspartate
Step 4 of 5: Homoserine kinase, gene thrB (Mevan_1306), UniProt A6URT1, EC 2.7.1.39
  L-homoserine + ATP = O-phospho-L-homoserine + ADP + H(+) [RHEA:13985]
  Location: Cytoplasm
  Function: Catalyzes the ATP-dependent phosphorylation of L-homoserine to L-homoserine phosphate.
  Evidence for the pathway: by sequence model

Pathway: L-threonine biosynthesis (amino-acid biosynthesis) in Methanococcus vannielii (strain ATCC 35089 / DSM 1224 / JCM 13029 / OCM 148 / SB).
